L-serine(in) + L-phenylalanine(out) = L-serine(out) + L-phenylalanine(in)
Rhea reaction RHEA:71035

Left side:
- L-serine [L-serine zwitterion] (inside): CHEBI:33384; formula C3H7NO3, charge 0; SMILES [NH3+][C@@H](CO)C(=O)[O-]
- L-phenylalanine [L-phenylalanine zwitterion] (outside): CHEBI:58095; formula C9H11NO2, charge 0; SMILES [NH3+][C@@H](Cc1ccccc1)C(=O)[O-]
Right side:
- L-serine [L-serine zwitterion] (outside): CHEBI:33384; formula C3H7NO3, charge 0; SMILES [NH3+][C@@H](CO)C(=O)[O-]
- L-phenylalanine [L-phenylalanine zwitterion] (inside): CHEBI:58095; formula C9H11NO2, charge 0; SMILES [NH3+][C@@H](Cc1ccccc1)C(=O)[O-]
Reaction SMILES (left to right): [NH3+][C@@H](CC1=CC=CC=C1)C(=O)[O-].[NH3+][C@@H](CO)C(=O)[O-]>>[NH3+][C@@H](CC1=CC=CC=C1)C(=O)[O-].[NH3+][C@@H](CO)C(=O)[O-]
Status: approved, transport across a membrane, chemically balanced.

Enzymes curated in Swiss-Prot (9 proteins, 5 organisms):
- Homo sapiens (Human): SLC7A5, Large neutral amino acids transporter small subunit 1 (Q01650; experimental; PMID:11847106); SLC7A8, Large neutral amino acids transporter small subunit 2 (Q9UHI5; experimental; PMID:11847106)
- Mus musculus (Mouse): Slc7a8, Large neutral amino acids transporter small subunit 2 (Q9QXW9; by similarity); Slc7a5, Large neutral amino acids transporter small subunit 1 (Q9Z127; by similarity)
- Oryctolagus cuniculus (Rabbit): SLC7A5, Large neutral amino acids transporter small subunit 1 (Q7YQK4; by similarity); SLC7A8, Large neutral amino acids transporter small subunit 2 (Q9N1Q4; by similarity)
- Pongo abelii (Sumatran orangutan) (Pongo pygmaeus abelii): SLC7A8, Large neutral amino acids transporter small subunit 2 (Q5RAE3; by similarity)
- Rattus norvegicus (Rat): Slc7a5, Large neutral amino acids transporter small subunit 1 (Q63016; by similarity); Slc7a8, Large neutral amino acids transporter small subunit 2 (Q9WVR6; by similarity)

Literature: PMID:11847106
